Zeluvalimab (USAN/INN)
KEGG drug D12332

[Properties]
Formula: C6390H9860N1696O2008S30
Exact mass: 143443.3190
Mol weight: 143530.81
Type: Peptide Monoclonal antibody
Sequence: (Heavy chain) EVQLLESGGG LVQPGGSLRL SCAASGFTFS SYDMSWVRQA PGKGLEWVSL ISGGGSQTYY AESVKGRFTI SRDNSKNTLY LQMNSLRAED TAVYFCASPS GHYFYAMDVW GQGTTVTVSS ASTKGPSVFP LAPSSKSTSG GTAALGCLVK DYFPEPVTVS WNSGALTSGV HTFPAVLQSS GLYSLSSVVT VPSSSLGTQT YICNVNHKPS NTKVDKKVEP KSCDKTHTCP PCPAPELLGG PSVFLFPPKP KDTLMISRTP EVTCVVVDVS HEDPEVKFNW YVDGVEVHNA KTKPCEEQYG STYRCVSVLT VLHQDWLNGK EYKCKVSNKA LPAPIEKTIS KAKGQPREPQ VYTLPPSREE MTKNQVSLTC LVKGFYPSDI AVEWESNGQP ENNYKTTPPV LDSDGSFFLY SKLTVDKSRW QQGNVFSCSV MHEALHNHYT QKSLSLSPGK (Light chain) DIQMTQSPSS VSASVGDRVT ITCRASQGIS NWLAWYQQKP GKAPKLLIFA ASSLQSGVPS RFSGSGSGTD FTLTISSLQP EDFATYYCQQ AESFPHTFGG GTKVEIKRTV AAPSVFIFPP SDEQLKSGTA SVVCLLNNFY PREAKVQWKV DNALQSGNSQ ESVTEQDSKD STYSLSSTLT LSKADYEKHK VYACEVTHQG LSSPVTKSFN RGEC (Disulfide bridge: H22-H96, H147-H203, H223-L214, H229-H'229, H232-H'232, H264-H324, H295-H305, H370-H428, H'22-H'96, H'147-H'203, H'223-L'214, H'264-H'324, H'295-H'305, H'370-H'428, L23-L88, L134-L194, L'23-L'88, L'134-L'194)

[Efficacy]
Antineoplastic, Immune checkpoint inhibitor, Anti-PD-1 antibody

[Targets]
PDCD1 (PD1, CD279)

[Pathways of the targets]
Cell adhesion molecules (hsa04514)
T cell receptor signaling pathway (hsa04660)
PD-L1 expression and PD-1 checkpoint pathway in cancer (hsa05235)

[Class]
Antineoplastic
DG02938  Immune checkpoint inhibitor

[Classification]
Drug groups > Antineoplastic > DG02938  Immune checkpoint inhibitor
Target-based classification of drugs > Cell surface molecules and ligands > Other cell surface molecules > Immune checkpoints > PDCD1 (PD1, CD279)

[Cross-references]
CAS: 2315361-37-4
PubChem: 497620745
